Organism: Mus musculus

Ligands in cell-cell communication lists:
Efna3 (Ephrin-A3): listed by Baccin 2020, Cain 2020, CellChatDB v2, CellTalkDB, ConnectomeDB2025, Ding 2016, LIANA mouse consensus, NicheNet v1, Skelly 2018, Yuzwa 2016; EPHA signalling; cell-cell contact; membrane ligand; curators' verdict: not expressed; PMID 15114347, 10516308, 11114742, 22568954
Efna4 (Ephrin-A4): listed by Baccin 2020, Cain 2020, CellChatDB v2, CellTalkDB, ConnectomeDB2025, Ding 2016, LIANA mouse consensus, NicheNet v1, Skelly 2018, Yuzwa 2016; EPHA signalling; cell-cell contact; membrane ligand; curators' verdict: not expressed; PMID 15114347, 11114742, 22568954, 8755474, 9330863, 10607706
Efna5 (Ephrin-A5): listed by Baccin 2020, Cain 2020, CellChatDB v2, CellTalkDB, ConnectomeDB2025, Ding 2016, LIANA mouse consensus, NicheNet v1, Skelly 2018, Yuzwa 2016; EPHA signalling; cell-cell contact; membrane ligand; curators' verdict: correct; PMID 15114347, 9321687, 11114742, 10531456, 22568954, 9330863
Efna1 (Ephrin-A1): listed by Baccin 2020, Cain 2020, CellChatDB v2, CellTalkDB, ConnectomeDB2025, Ding 2016, LIANA mouse consensus, NicheNet v1, Skelly 2018; EPHA signalling; cell-cell contact; secreted ligand; curators' verdict: correct; PMID 15114347, 9330863, 11114742, 22568954, 8755474
Efna2 (Ephrin-A2): listed by Baccin 2020, Cain 2020, CellChatDB v2, CellTalkDB, ConnectomeDB2025, Ding 2016, LIANA mouse consensus, NicheNet v1, Skelly 2018; EPHA signalling; cell-cell contact; membrane ligand; curators' verdict: correct; PMID 15114347, 10531456, 11114742, 22568954, 9330863
Efnb1 (Ephrin-B1): listed by CellTalkDB, NicheNet v1; predicted; PMID 10792438
Anxa1 (Annexin A1): listed by NicheNet v1; predicted
EFNA8: listed by Yuzwa 2016
Efnb2 (Ephrin-B2): listed by NicheNet v1; predicted
Efnb3 (Ephrin-B3): listed by NicheNet v1; predicted
Ptprf (Receptor-type tyrosine-protein phosphatase F): listed by NicheNet v1; predicted
Ret (Proto-oncogene tyrosine-protein kinase receptor Ret): listed by NicheNet v1; predicted

Receptor: Epha5
Protein name: Ephrin type-A receptor 5